# ATP synthase subunit f, mitochondrial (gene ATP5J2, UniProt Q28851, BMDBP00717)

Organism: Bos taurus
Type: enzyme
General function: Involved in hydrogen ion transmembrane transporter acti
Specific function: Mitochondrial membrane ATP synthase (F(1)F(0) ATP synthase or Complex V) produces ATP from ADP in the presence of a proton gradient across the membrane which is generated by electron transport complexes of the respiratory chain. F-type ATPases consist of two structural domains, F(1) - containing the extramembraneous catalytic core and F(0) - containing the membrane proton channel, linked together by a central stalk and a peripheral stalk. During catalysis, ATP synthesis in the catalytic domain of F(1) is coupled via a rotary mechanism of the central stalk subunits to proton translocation. Part of the complex F(0) domain. Minor subunit located with subunit a in the membrane.

## Associated metabolites
Hydrogen